# Rv1816 regulon

Organism: Mycobacterium tuberculosis H37Rv
Source: CoryneRegNet 7

Activated targets (2):
- Rv1065, hypothetical protein: site AGGTCGGTGGCCACCGC, experimental (Minch et al. 2015), PMID 25581030
- Rv1816, HTH-type transcriptional regulator: site GAGATCACCGCTC and GAGATCACCGCTC, experimental (Minch et al. 2015), PMID 25581030

Regulator gene: HTH-type transcriptional regulator
